MNXR151974: Fucokinase

Reaction: beta-L-fucose 1-phosphate + H(+) + ADP = alpha-L-fucose + ATP
Mass and charge balanced.
EC numbers: 2.7.1.52 (fucokinase)

The same reaction in each source database:
- BiGG FK (Fucokinase): ADP C10H12N5O10P2 + H+ + L-Fucose 1-phosphate = ATP C10H12N5O13P3 + L-Fucose
- KEGG R03161 (ATP:L-fucose 1-phosphotransferase): ATP + L-Fucose <=> ADP + L-Fucose 1-phosphate
- MetaCyc FUCOKINASE-RXN: L-fucopyranose + ATP => beta-L-fucose 1-phosphate + ADP + H+
- Rhea 13241: beta-L-fucose + ATP = beta-L-fucose 1-phosphate + ADP + H(+)
- SABIO-RK 13169: ATP + L-Fucose = ADP + beta-L-Fucose 1-phosphate
- ModelSEED rxn02262 (ATP:6-deoxy-L-galactose 1-phosphotransferase; ATP:L-fucose 1-phosphotransferase; ATP:beta-L-fucose 1-phosphotransferase; L-fucokinase; L-fucose kinase; R03161; fucokinase; fucokinase (phosphorylating); fucose kinase): ATP + L-Fucose = ADP + H+ + L-Fucose 1-phosphate
- ModelSEED rxn19739 (fucokinase; ATP:6-deoxy-L-galactose 1-phosphotransferase; ATP:L-fucose 1-phosphotransferase; ATP:beta-L-fucose 1-phosphotransferase; FUCOKINASE-RXN.c; L-fucokinase; L-fucose kinase; fucokinase (phosphorylating); fucose kinase): ATP + L-Fucose = ADP + H+ + L-Fucose 1-phosphate
- VMH FK: ATP + L-fucose => h + ADP + L-Fucose 1-phosphate
